SC-19220
Type: synthetic organic

Targets:
- EP1 receptor [Ptger1] (antagonist; pKi 4.6; rat; PMID 9537820)
- EP1 receptor [PTGER1] (antagonist; pKi 4.5; human; PMID 11999132)